LITAF (lipopolysaccharide-induced TNF factor)
Signalling relations curated in SPIKE. Organism: Homo sapiens.

Interacts with: COMT (IP) [PMID 16169070]; RADIL (Y2H) [PMID 16169070]